amot (ZFIN:ZDB-GENE-030131-7487)
GO-CAM causal activity model. Organism: Danio rerio.

Annotated activities:
- amot acts causally upstream of or within establishment or maintenance of cell polarity [PMID 19590046]
- amot acts causally upstream of or within blood vessel development [PMID 19590046]
- amot acts causally upstream of or within angiogenesis [PMID 18824598]
- amot acts causally upstream of or within blood vessel endothelial cell migration [PMID 18824598]